Caption: Aerobic glycolysis in activated immune cells: Activated immune cells undergo aerobic glycolysis; there is inhibition of oxidative phosphorylation in these cells. In addition, there is a selective increase in the pentose phosphate pathway in these cells resulting in ribose-5-phosphate to facilitate nucleotide synthesis to support cell proliferation.
Paper: Sirtuins and Immuno-Metabolism of Sepsis. Xianfeng Wang, et al. Int J Mol Sci. 2018 Sep;19(9):2738. PMC6164482, F2
Pathway figure: Aerobic glycolysis in activated immune cells: Activated immune cells undergo aerobic glycolysis; there is inhibition of oxidative phosphorylation in these cells
